A logical model


Species
- TLR5: levels 0-1; fixed. HGNC:11851  Reviews: Kawai, Cell Death and Differentiation, 2006 (doi:10.1038/sj.cdd.4401850)  Troutman, Cell Cycle, 2012 (doi:10.4161/cc.21572)  MacLeod, Science Signaling, 2007 (doi:10.1126/stke.4022007pe48) - In T cells  Papers: Bradao, Gut Microbes, 2015 (doi:10.1080/19490976.2015.1034417) - In primary small intestinal epithelial cells
- MyD88: levels 0-1. HGNC:7562  Reviews: Kawai, Cell Death and Differentiation, 2006 (doi:10.1038/sj.cdd.4401850)  Troutman, Cell Cycle, 2012 (doi:10.4161/cc.21572)  Chattopadhyay, Cytokine & growth factor reviews, 2014 (doi:10.1016/j.cytogfr.2014.06.002)  Papers: Choi, Journal of Biologica Chemistry, 2010 (doi:10.1074/jbc.M110.158394) - In mouse primary epithelial cells  George, Journal of Biological Chemistry, 2011 (doi:10.1074/jbc.M110.159996) - In Human embryonic kidney (HEK) 293 cells.  Bradao, Gut Microbes, 2015 (doi:10.1080/19490976.2015.1034417) - In primary small intestinal epithelial cells
- TRIF: symbol TICAM1; levels 0-1. HGNC:18348  Reviews: MacLeod, Science Signaling, 2007 (doi:10.1126/stke.4022007pe48) - In T cells  Troutman, Cell Cycle, 2012 (doi:10.4161/cc.21572)  Papers: Choi, Journal of Biologica Chemistry, 2010 (doi:10.1074/jbc.M110.158394) - In mouse primary epithelial cells  Bradao, Gut Microbes, 2015 (doi:10.1080/19490976.2015.1034417) - In primary small intestinal epithelial cells
- BCAP: symbol PIK3AP1; levels 0-1. HGNC:30034  Troutman, Cell Cycle, 2012 (doi:10.4161/cc.21572)
- IRAK4: levels 0-1. HGNC:17967  Reviews: Kawai, Cell Death and Differentiation, 2006 (doi:10.1038/sj.cdd.4401850)  Chattopadhyay, Cytokine & growth factor reviews, 2014 (doi:10.1016/j.cytogfr.2014.06.002)  Troutman, Cell Cycle, 2012 (doi:10.4161/cc.21572)  Papers: George, Journal of Biological Chemistry, 2011 (doi:10.1074/jbc.M110.159996) - In Human embryonic kidney (HEK) 293 cells.
- IRAK1: levels 0-1. HGNC:6112  Reviews: Kawai, Cell Death and Differentiation, 2006 (doi:10.1038/sj.cdd.4401850)  Troutman, Cell Cycle, 2012 (doi:10.4161/cc.21572)  Chattopadhyay, Cytokine & growth factor reviews, 2014 (doi:10.1016/j.cytogfr.2014.06.002)  Papers: Muroi, Journal of leucocyte biology, 2008 (doi:10.1189/jlb.0907629) - human embryonic kidney (HEK)293 cell line  George, Journal of Biological Chemistry, 2011 (doi:10.1074/jbc.M110.159996) - In Human embryonic kidney (HEK) 293 cells.
- PIK3CA: symbol PI3K; levels 0-1. HGNC:8975  Reviews: Troutman, Cell Cycle, 2012 (doi:10.4161/cc.21572)  Kane, Immunological Reviews, 2003 (PMID/12670391)
- TRAF6: levels 0-1. HGNC:12036  Reviews: Kawai, Cell Death and Differentiation, 2006 (doi:10.1038/sj.cdd.4401850)  Troutman, Cell Cycle, 2012 (doi:10.4161/cc.21572)  Ajibade, Trends in Immunology, 2013 (doi:10.1016/j.it.2013.03.007)  Chattopadhyay, Cytokine & growth factor reviews, 2014 (doi:10.1016/j.cytogfr.2014.06.002)  Papers: Gohda, Journal of Immunology, 2004 (doi:10.4049/jimmunol.173.5.2913) - In mouse macrophages  Muroi, Journal of leucocyte biology, 2008 (doi:10.1189/jlb.0907629) - human embryonic kidney (HEK)293 cell line
- PDPK1: levels 0-1. HGNC:8816  Reviews: Troutman, Cell Cycle, 2012 (doi:10.4161/cc.21572)  Papers: McGuire, Molecular and Cellular biology, 2013 (doi:10.1128/MCB.01691-12).   - In RAW264.7 cells, BMDM and HeLa cells.
- Akt1/2: symbol Akt; levels 0-1. HGNC:391 HGNC:392  Reviews: Kane, Immunological Reviews, 2003 (PMID/12670391)  Troutman, Cell Cycle, 2012 (doi:10.4161/cc.21572)  Papers: Rhe, Journal of Biological Chemistry, 2006 (doi:16644730) - In Colonic Epithelial Cells.  McGuire, Molecular and Cellular biology, 2013 (doi:10.1128/MCB.01691-12).   - In RAW264.7 cells, BMDM and HeLa cells.
- MAP3K7: symbol TAK1; levels 0-1. HGNC:6859  Reviews: Kawai, Cell Death and Differentiation, 2006 (doi:10.1038/sj.cdd.4401850)  Troutman, Cell Cycle, 2012 (doi:10.4161/cc.21572)  Chattopadhyay, Cytokine & growth factor reviews, 2014 (doi:10.1016/j.cytogfr.2014.06.002)  Ajibade, Trends in Immunology, 2013 (doi:10.1016/j.it.2013.03.007)
- TAB1/2/3 or MAP3K7IP1/2: symbol TAB; levels 0-1. HGNC:18157 HGNC:17075 HGNC:30681  Reviews: Kawai, Cell Death and Differentiation, 2006 (doi:10.1038/sj.cdd.4401850)  Ajibade, Trends in Immunology, 2013 (doi:10.1016/j.it.2013.03.007)
- MAP3K7c: symbol TAK1c; levels 0-1. Cytoplasmic TAK1  Reviews: Ajibade, Trends in Immunology, 2013 (doi:10.1016/j.it.2013.03.007)  Chattopadhyay, Cytokine & growth factor reviews, 2014 (doi:10.1016/j.cytogfr.2014.06.002)  Papers: Cui, Molecular and Cellular Biology, 2012 (doi:10.1128/MCB.00722-12) - In HEK 293 cells and HeLa cells.
- SCFbTrCP: levels 0-1. HGNC:9928 HGNC:2551 HGNC:10899  Papers: Cui, Molecular and Cellular Biology, 2012 (doi:10.1128/MCB.00722-12) - In HEK 293 cells and HeLa cells.
- IKBKB/CHUK: symbol IKBKB; levels 0-1. HGNC:5960  Reviews: Kawai, Cell Death and Differentiation, 2006 (doi:10.1038/sj.cdd.4401850)  Carmody, Cellular and Molecular Immunology, 2007 (PMID:17349209)  Gantke, Cell Research, 2011 (doi:10.1038/cr.2010.173)  Troutman, Cell Cycle, 2012 (doi:10.4161/cc.21572)  Gantke, Immunological Reviews, 2012 (doi:10.1111/j.1600-065X.2012.01104.x).  Ajibade, Trends in Immunology, 2013 (doi:10.1016/j.it.2013.03.007)  Chen, Current Opinion in Immunology, 2013 (doi:10.1016/j.coi.2012.12.005)  Papers: Beinke, Molecular and Cellular Biology, 2003 (doi.10.1128/MCB.24.21.9658).  - In BMDMs from BALB/c mice we
- Ikba: symbol NFKBIA; levels 0-1. HGNC:7797  Reviews: Kawai, Cell Death and Differentiation, 2006 (doi:10.1038/sj.cdd.4401850)  Carmody, Cellular and Molecular Immunology, 2007 (PMID:17349209)  Gantke, Cell Research, 2011 (doi:10.1038/cr.2010.173)  Ajibade, Trends in Immunology, 2013 (doi:10.1016/j.it.2013.03.007)  Chen, Current Opinion in Immunology, 2013 (doi:10.1016/j.coi.2012.12.005)  Papers: Tallant, BMC Microbiology, 2004 (doi:10.1186/1471-2180-4-33) - In HT29 intestinal epithelial cells
- MAP2K1/2 or MEK1/2: symbol MAP2K2; levels 0-1. HGNC:6840 HGNC:6842  Reviews: Symons, Trends in Immunology, 2006 (doi:10.1016/j.it.2005.11.007)  Meng, Protein and Cell, 2011 (doi:10.1007/s13238-011-1113-3)  Gantke, Cell Research, 2011 (doi:10.1038/cr.2010.173)  Gantke, Immunological Reviews, 2012 (doi:10.1111/j.1600-065X.2012.01104.x).  Papers: Beinke, Molecular and Cellular Biology, 2003 (doi.10.1128/MCB.24.21.9658).  - In BMDMs from BALB/c mice were and RAW264.7 cells.  Roget, Molecular and Cellular Biology, 2012 (doi:10.1128/MCB.01065-12).  - In mouse Bone marrow-derived macrophages (BMDM)
- MAP2K3_MAP2K6: symbol MAP2K3; levels 0-1. HGNC:6843 HGNC:6846  Reviews: Symons, Trends in Immunology, 2006 (doi:10.1016/j.it.2005.11.007)  Meng, Protein and Cell, 2011 (doi:10.1007/s13238-011-1113-3)
- MAP2K4_MAP2K7: symbol MAP2K7; levels 0-1. HGNC:6844 HGNC:6847  Reviews: Symons, Trends in Immunology, 2006 (doi:10.1016/j.it.2005.11.007)  Meng, Protein and Cell, 2011 (doi:10.1007/s13238-011-1113-3)
- Tpl2: symbol MAP3K8; levels 0-1. HGNC:6860  Reviews: Gantke, Cell Research, 2011 (doi:10.1038/cr.2010.173)  Gantke, Immunological Reviews, 2012 (doi:10.1111/j.1600-065X.2012.01104.x).  Papers: Beinke, Molecular and Cellular Biology, 2003 (doi.10.1128/MCB.24.21.9658).  - In BMDMs from BALB/c mice were and RAW264.7 cells.  Roget, Molecular and Cellular Biology, 2012 (doi:10.1128/MCB.01065-12).  - In mouse Bone marrow-derived macrophages (BMDM)
- NFKB1: levels 0-1. HGNC:7794  Reviews: Gantke, Cell Research, 2011 (doi:10.1038/cr.2010.173)  Gantke, Immunological Reviews, 2012 (doi:10.1111/j.1600-065X.2012.01104.x).  Papers: Beinke, Molecular and Cellular Biology, 2003 (doi.10.1128/MCB.24.21.9658).  - In BMDMs from BALB/c mice were and RAW264.7 cells.  Roget, Molecular and Cellular Biology, 2012 (doi:10.1128/MCB.01065-12).  - In mouse Bone marrow-derived macrophages (BMDM)  Choi, Journal of Biologica Chemistry, 2010 (doi:10.1074/jbc.M110.158394) - In mouse primary epithelial cells
- RPS6KA1/2 or RSK1/3: symbol RPS6KA2; levels 0-1. HGNC:10430 HGNC:10431  Reviews: Cargnello, Microbiology and Molecular Biology Reviews, 2011 (doi:10.1128/MMBR.00031-10)  Papers: Zaru, Nature Immunology, 2007 (doi:10.1038/ni1517) - In mouse Dendritic Cells
- MKNK1/2 or MNK1/2: symbol MKNK1; levels 0-1. HGNC:7110 HGNC:7111  Papers: Buxadé, Immunity, 2005 (doi:10.1016/j.immuni.2005.06.009) - In Jurkat T cells
- GSK3b: levels 0-1. HGNC:4617  Reviews: Kane, Immunological Reviews, 2003 (PMID/12670391)  Papers: Hu, Immunity, 2006 (doi:10.1016/j.immuni.2006.02.014) - In human CD14+ monocytes and THP-1 cells.
- RPS6KA5/4 or MSK1/2: symbol RPS6KA5; levels 0-1. HGNC:10434 HGNC:10433  Reviews: Romeo, Biochemical Journal, 2012 (doi:10.1042/BJ20110289)  Cargnello, Microbiology and Molecular Biology Reviews, 2011 (doi:10.1128/MMBR.00031-10)  Papers: Zaru, Nature Immunology, 2007 (doi:10.1038/ni1517) - In mouse Dendritic Cells  Kaiser, European Journal of Immunology, 2007 (doi:10.1002/eji.200636606) - In T cell lymphoma VL3 cell line
- JNK1/2 or MAPK8/9: symbol JNK; levels 0-1. HGNC:20184 HGNC:6886  Reviews: Symons, Trends in Immunology, 2006 (doi:10.1016/j.it.2005.11.007)  Kawai, Cell Death and Differentiation, 2006 (doi:10.1038/sj.cdd.4401850)  Troutman, Cell Cycle, 2012 (doi:10.4161/cc.21572)  Arthur, Nature Reviews Immunology, 2013 (doi:10.1038/nri3495)  Ajibade, Trends in Immunology, 2013 (doi:10.1016/j.it.2013.03.007)  Chattopadhyay, Cytokine & growth factor reviews, 2014 (doi:10.1016/j.cytogfr.2014.06.002)  Papers: Gohda, Journal of Immunology, 2004 (doi:10.4049/jimmunol.173.5.2913) - In mouse macrophages  Tallant, BMC Microbiology, 2004 (doi:10.1186/1471-2180
- MAPK14: symbol P38a; levels 0-1. HGNC:6876  Reviews: Symons, Trends in Immunology, 2006 (doi:10.1016/j.it.2005.11.007)  Kawai, Cell Death and Differentiation, 2006 (doi:10.1038/sj.cdd.4401850)  Troutman, Cell Cycle, 2012 (doi:10.4161/cc.21572)  Ajibade, Trends in Immunology, 2013 (doi:10.1016/j.it.2013.03.007)  Chattopadhyay, Cytokine & growth factor reviews, 2014 (doi:10.1016/j.cytogfr.2014.06.002)  Papers: Gohda, Journal of Immunology, 2004 (doi:10.4049/jimmunol.173.5.2913) - In mouse macrophages  Tallant, BMC Microbiology, 2004 (doi:10.1186/1471-2180-4-33) - In HT29 intestinal epithelial cells  Hu, Immunity, 2006 (doi:10.1
- ERK1/2: symbol ERK; levels 0-1. HGNC:6877 HGNC:6871  Reviews: Symons, Trends in Immunology, 2006 (doi:10.1016/j.it.2005.11.007)  Kawai, Cell Death and Differentiation, 2006 (doi:10.1038/sj.cdd.4401850)  Gantke, Cell Research, 2011 (doi:10.1038/cr.2010.173)  Troutman, Cell Cycle, 2012 (doi:10.4161/cc.21572)  Gantke, Immunological Reviews, 2012 (doi:10.1111/j.1600-065X.2012.01104.x).  Arthur, Nature Reviews Immunology, 2013 (doi:10.1038/nri3495)  Ajibade, Trends in Immunology, 2013 (doi:10.1016/j.it.2013.03.007)  Chattopadhyay, Cytokine & growth factor reviews, 2014 (doi:10.1016/j.cytogfr.2014.06.002)  Papers: Beinke, Molecula
- MAPKAPK2/3 or MK2/3: symbol MAPKAPK2; levels 0-1. HGNC:6887 HGNC:6888  Reviews: Shiryaev, cellular Signaling, 2010 (doi:10.1016/j.cellsig.2010.03.002)  Ronkina,  Biochemical Pharmacology, 2010 (doi:10.1016/j.bcp.2010.06.021)  Papers. McGuire, Molecular and Cellular biology, 2013 (doi:10.1128/MCB.01691-12).   - In RAW264.7 cells, BMDM and HeLa cells.
- cJUN: symbol JUN; levels 0-1. HGNC:6204  Reviews: Eriksson, 2005 (ISBN:9521026278)  Shaulian, Oncogene, 2001 (doi:10.1038/sj.onc.1204383)  Meng, Protein and Cell, 2011 (doi:10.1007/s13238-011-1113-3)  Papers: Hu, Immunity, 2006 (doi:10.1016/j.immuni.2006.02.014) - In human CD14+ monocytes and THP-1 cells.
- cFOS: symbol FOS; levels 0-1. HGNC:3796  Reviews: Eriksson, 2005 (ISBN:9521026278)  Shaulian, Oncogene, 2001 (doi:10.1038/sj.onc.1204383)  Meng, Protein and Cell, 2011 (doi:10.1007/s13238-011-1113-3)  Papers: Hu, Immunity, 2006 (doi:10.1016/j.immuni.2006.02.014) - In human CD14+ monocytes and THP-1 cells.
- p65/p50 or RelA/NFkB1: symbol NFkB; levels 0-1. HGNC:9955 HGNC:7794  Reviews: Kawai, Cell Death and Differentiation, 2006 (doi:10.1038/sj.cdd.4401850)  Carmody, Cellular and Molecular Immunology, 2007 (PMID:17349209)  Gantke, Cell Research, 2011 (doi:10.1038/cr.2010.173)  Troutman, Cell Cycle, 2012 (doi:10.4161/cc.21572)  Ajibade, Trends in Immunology, 2013 (doi:10.1016/j.it.2013.03.007)  Chen, Current Opinion in Immunology, 2013 (doi:10.1016/j.coi.2012.12.005)  Chattopadhyay, Cytokine & growth factor reviews, 2014 (doi:10.1016/j.cytogfr.2014.06.002)  Papers: Tallant, BMC Microbiology, 2004 (doi:10.1186/1471-2180-4-33) - In HT29 intestinal
- cJUN/cFOS: symbol AP1; levels 0-1. HGNC:6204 HGNC:3796  Reviews: Shaulian, Oncogene, 2001 (doi:10.1038/sj.onc.1204383)  Eriksson, 2005 (ISBN:9521026278)  Kawai, Cell Death and Differentiation, 2006 (doi:10.1038/sj.cdd.4401850)  Meng, Protein and Cell, 2011 (doi:10.1007/s13238-011-1113-3)  Troutman, Cell Cycle, 2012 (doi:10.4161/cc.21572)  Ajibade, Trends in Immunology, 2013 (doi:10.1016/j.it.2013.03.007)  Chattopadhyay, Cytokine & growth factor reviews, 2014 (doi:10.1016/j.cytogfr.2014.06.002)  Papers: Hu, Immunity, 2006 (doi:10.1016/j.immuni.2006.02.014) - In human CD14+ monocytes and THP-1 cells.
- CREB1: levels 0-1. Reviews: Kane, Immunological Reviews, 2003 (PMID/12670391)  Hazeki, Biological and Pharmaceutical Bulletin, 2007 (doi:10.1248/bpb.30.1617)  Papers: Hu, Immunity, 2006 (doi:10.1016/j.immuni.2006.02.014) - In human CD14+ monocytes and THP-1 cells.  Kaiser, European Journal of Immunology, 2007 (doi:10.1002/eji.200636606) - In T cell lymphoma VL3 cell line
- DUSP14/DUSP16: symbol DUSP; levels 0-1. HGNC:17007 HGNC:17909  Reviews: Arthur, Nature Reviews Immunology, 2013 (doi:10.1038/nri3495)  Papers: Kumabe, Microbiology and Immunology, 2010 (doi:10.1111/j.1348-0421.2009.00188.x) - In mouse CD4 T cells.  Musikacharoen, journal of Biological Chemistry, 2011 (doi:10.1074/jbc.M111.245019) - In Mouse Th1 clones 28-4 and Th2 clone MS-SB
- A20: symbol TNFAIP3; levels 0-1. HGNC:11896  Reviews: Ma, Nature Reviews Immunology, 2012 (doi:10.1038/nri3313)  Catrysse, Trends in Immunology, 2014 (doi:10.1016/j.it.2013.10.005)  Papers. Shembade, Science, 2010 (doi:10.1126/science.1182364) - In MEFs and 293T cells
- ZFP36: levels 0-1. HGNC:12862  Reviews: Blackshear, Biochemical Society Transactions (doi: 10.1042/bst0300945)  Ronkina,  Biochemical Pharmacology, 2010 (doi:10.1016/j.bcp.2010.06.021)  Papers: Ojilvie, The journal of Biological Chemistry, 2009 (doi:10.1074/jbc.M901229200) - In primary murine and human T cells.
- PICytokines: levels 0-1. Reviews: Blackshear, Biochemical Society Transactions (doi: 10.1042/bst0300945)  Ronkina,  Biochemical Pharmacology, 2010 (doi:10.1016/j.bcp.2010.06.021)  Gantke, Cell Research, 2011 (doi:10.1038/cr.2010.173)  Ajibade, Trends in Immunology, 2013 (doi:10.1016/j.it.2013.03.007)  Papers: Hu, Immunity, 2006 (doi:10.1016/j.immuni.2006.02.014) - In human CD14+ monocytes and THP-1 cells.  McCarron, Journal of Immunology, 2009 (PMID:19109135) -In activated human neonatal CD8 T cells.  Ojilvie, The journal of Biological Chemistry, 2009 (doi:10.1074/jbc.M901229200) - In primary murine and human T cells.
- Survival: levels 0-1. Reviews: Kane, Immunological Reviews, 2003 (PMID/12670391)  Meng, Protein and Cell, 2011 (doi:10.1007/s13238-011-1113-3)  Papers:
- AICytokines: levels 0-1. Reviews: Hazeki, Biological and Pharmaceutical Bulletin, 2007 (doi:10.1248/bpb.30.1617)  Papers: Hu, Immunity, 2006 (doi:10.1016/j.immuni.2006.02.014) - In human CD14+ monocytes and THP-1 cells.
- PIK3R1: levels 0-1. HGNC:8979  Reviews: Troutman, Cell Cycle, 2012 (doi:10.4161/cc.21572)  Papers: Rhe, Journal of Biological Chemistry, 2006 (doi:16644730) - In Colonic Epithelial Cells.
- IKBKG: levels 0-1. HGNC:5961  Review: Kawai, Cell Death and Differentiation, 2006 (doi:10.1038/sj.cdd.4401850)  Troutman, Cell Cycle, 2012 (doi:10.4161/cc.21572)  Ajibade, Trends in Immunology, 2013 (doi:10.1016/j.it.2013.03.007)

Logical rules
- MyD88: level 1 if TLR5; otherwise 0
   inputs: TLR5 (activates)
   PMID 16410796, PMID 22895011, PMID 25022196, PMID 20855887, PMID 20966070, PMID 25923903
- TRIF: level 1 if TLR5; otherwise 0
   inputs: TLR5 (activates)
   PMID 17785715, PMID 22895011, PMID 20855887, PMID 25923903
- BCAP: level 1 if MyD88; otherwise 0
   inputs: MyD88 (activates)
   PMID 22895011
- IRAK4: level 1 if TICAM1 or MyD88; otherwise 0
   inputs: MyD88 (activates), TRIF (activates)
   PMID 16410796, PMID 25022196, PMID 22895011, PMID 20966070
- IRAK1: level 1 if IRAK4 and (TICAM1 or MyD88); otherwise 0
   inputs: MyD88 (activates), IRAK4 (activates), TRIF (activates)
   PMID 16410796, PMID 25022196, PMID 22895011, PMID 18070982, PMID 20966070
- PIK3CA: level 1 if PIK3R1; otherwise 0
   inputs: PIK3R1 (activates)
   PMID 22895011, PMID 12670391
- TRAF6: level 1 if IRAK1; otherwise 0
   inputs: IRAK1 (activates)
   PMID 16410796, PMID 22895011, PMID 23664135, PMID 25022196, PMID 15322147, PMID 18070982
- PDPK1: level 1 if PI3K and MAPKAPK2; otherwise 0
   inputs: PIK3CA (activates), MAPKAPK2/3 or MK2/3 (activates)
   PMID 22895011, PMID 23979601
- Akt1/2: level 1 if PDPK1; otherwise 0
   inputs: PDPK1 (activates)
   PMID 12670391, PMID 22895011, PMID 16644730, PMID 23979601
- MAP3K7: level 1 if TAB and TRAF6; otherwise 0
   inputs: TRAF6 (activates), TAB1/2/3 or MAP3K7IP1/2 (activates)
   PMID 16410796, PMID 22895011, PMID 23664135, PMID 25022196
- TAB1/2/3 or MAP3K7IP1/2: level 1 if TRAF6; otherwise 0
   inputs: TRAF6 (activates)
   PMID 23664135, PMID 16410796
- MAP3K7c: level 1 if SCFbTrCP and TAK1; otherwise 0
   inputs: MAP3K7 (activates), SCFbTrCP (activates)
   PMID 23664135, PMID 22851693, PMID 25022196
- IKBKB/CHUK: level 1 if TAK1c and IKBKG; otherwise 0
   inputs: IKBKG (activates), A20 (inhibits), MAP3K7c (activates)
   PMID 22895011, PMID 17349209, PMID 21135874, PMID 23664135, PMID 22435554, PMID 16410796
- Ikba: level 1 if not (SCFbTrCP and IKBKB); otherwise 0
   inputs: p65/p50 or RelA/NFkB1 (activates), IKBKB/CHUK (inhibits), SCFbTrCP (inhibits)
   PMID 16410796, PMID 17349209, PMID 21135874, PMID 23664135, PMID 23312890, PMID 15324458
- MAP2K1/2 or MEK1/2: level 1 if MAP3K8; otherwise 0
   inputs: Tpl2 (activates)
   PMID 16356769, PMID 22180088, PMID 21135874, PMID 22435554, PMID 15485931, PMID 22988300
- MAP2K3_MAP2K6: level 1 if TAK1c; otherwise 0
   inputs: Akt1/2 (inhibits), MAP3K7c (activates)
   PMID 16356769, PMID 22180088
- MAP2K4_MAP2K7: level 1 if TAK1c; otherwise 0
   inputs: MAP3K7c (activates)
   PMID 16356769, PMID 22180088
- Tpl2: level 1 if IKBKB and not NFKB1; otherwise 0
   inputs: IKBKB/CHUK (activates), NFKB1 (inhibits)
   PMID 21135874, PMID 22435554, PMID 15485931, PMID 22988300
- NFKB1: level 1 if not IKBKB; otherwise 0
   inputs: IKBKB/CHUK (inhibits)
   PMID 21135874, PMID 22435554, PMID 15485931, PMID 20855887, PMID 22988300
- RPS6KA1/2 or RSK1/3: level 1 if MAPKAPK2 or ERK; otherwise 0
   inputs: ERK1/2 (activates), MAPKAPK2/3 or MK2/3 (activates)
   PMID 21372320, PMID 17906627
- MKNK1/2 or MNK1/2: level 1 if ERK or P38a; otherwise 0
   inputs: ERK1/2 (activates), MAPK14 (activates)
   PMID 16111636
- GSK3b: level 1 if not Akt; otherwise 0
   inputs: Akt1/2 (inhibits)
   PMID 12670391, PMID 16713974
- RPS6KA5/4 or MSK1/2: level 1 if P38a or ERK; otherwise 0
   inputs: ERK1/2 (activates), MAPK14 (activates)
   PMID 21372320, PMID 22187936, PMID 17906627, PMID 17668895
- JNK1/2 or MAPK8/9: level 1 if MAP2K7; otherwise 0
   inputs: MAP2K4_MAP2K7 (activates), DUSP14/DUSP16 (inhibits)
   PMID 16356769, PMID 16410796, PMID 22895011, PMID 23954936, PMID 23664135, PMID 25022196
- MAPK14: level 1 if MAP2K3; otherwise 0
   inputs: DUSP14/DUSP16 (inhibits), MAP2K3_MAP2K6 (activates)
   PMID 16356769, PMID 16410796, PMID 22895011, PMID 25022196, PMID 23664135, PMID 15322147
- ERK1/2: level 1 if MAP2K2; otherwise 0
   inputs: MAP2K1/2 or MEK1/2 (activates), DUSP14/DUSP16 (inhibits)
   PMID 16356769, PMID 16410796, PMID 21135874, PMID 22895011, PMID 22435554, PMID 23954936
- MAPKAPK2/3 or MK2/3: level 1 if P38a; otherwise 0
   inputs: MAPK14 (activates)
   PMID 20227494, PMID 20599781, PMID 23979601
- cJUN: level 1 if JNK and not GSK3b; otherwise 0
   inputs: GSK3b (inhibits), JNK1/2 or MAPK8/9 (activates)
   PMID 11402335, PMID 22180088, PMID 16713974
- cFOS: level 1 if RPS6KA5; otherwise 0
   inputs: RPS6KA5/4 or MSK1/2 (activates)
   PMID 11402335, PMID 16713974, PMID 22180088
- p65/p50 or RelA/NFkB1: level 1 if Akt and IKBKB and not NFKBIA; otherwise 0
   inputs: Ikba (inhibits), p65/p50 or RelA/NFkB1 (activates), IKBKB/CHUK (activates), Akt1/2 (activates)
   PMID 16410796, PMID 17349209, PMID 21135874, PMID 22895011, PMID 25022196, PMID 23664135
- cJUN/cFOS: level 1 if FOS and JUN; otherwise 0
   inputs: cJUN (activates), cJUN/cFOS (activates), cFOS (activates)
   PMID 11402335, PMID 16410796, PMID 22895011, PMID 22180088, PMID 23664135, PMID 25022196
- CREB1: level 1 if (RPS6KA5 or RPS6KA2) and not GSK3b; otherwise 0
   inputs: GSK3b (inhibits), RPS6KA1/2 or RSK1/3 (activates), RPS6KA5/4 or MSK1/2 (activates)
   PMID 12670391, PMID 17827709, PMID 16713974, PMID 17668895
- DUSP14/DUSP16: level 1 if AP1 and CREB1; otherwise 0
   inputs: CREB1 (activates), cJUN/cFOS (activates)
   PMID 23954936, PMID 20377744, PMID 21613215
- A20: level 1 if NFkB; otherwise 0
   inputs: p65/p50 or RelA/NFkB1 (activates)
   PMID 23059429, PMID 24246475, PMID 20185725
- ZFP36: level 1 if CREB1 and not MAPKAPK2 and not ZFP36; otherwise 0
   inputs: CREB1 (activates), MAPKAPK2/3 or MK2/3 (inhibits), ZFP36 (inhibits)
   PMID 12440952, PMID 20599781, PMID 19258311
- PICytokines: level 1 if AP1 and NFkB and not ZFP36; otherwise 0
   inputs: CREB1 (inhibits), p65/p50 or RelA/NFkB1 (activates), cJUN/cFOS (activates), ZFP36 (inhibits)
   PMID 12440952, PMID 20599781, PMID 21135874, PMID 16713974, PMID 19109135, PMID 19258311
- Survival: level 1 if AP1 and NFkB and CREB1; otherwise 0
   inputs: CREB1 (activates), p65/p50 or RelA/NFkB1 (activates), cJUN/cFOS (activates)
   PMID 12670391, PMID 22180088
- AICytokines: level 1 if AP1 and CREB1 and not ZFP36; otherwise 0
   inputs: CREB1 (activates), cJUN/cFOS (activates), ZFP36 (inhibits)
   PMID 17827709, PMID 16713974
- PIK3R1: level 1 if PIK3AP1; otherwise 0
   inputs: BCAP (activates)
   PMID 22895011, PMID 16644730
- IKBKG: level 1 if TRAF6 and TAK1c; otherwise 0
   inputs: TRAF6 (activates), MAP3K7c (activates)
   PMID 22895011, PMID 16410796, PMID 23664135

This is TLR5_17jul2018_Annotated (GINsim logical model, repository sybila/biodivine-boolean-models).